A lipid-related gene of Saccharomyces cerevisiae S288c (LIPID MAPS Proteome Database).

EC Number: 3.1.1.23
Biophysicochemical Properties: Kinetic parameters: KM=260 uM for rac-1(3)-oleoylglycerol {ECO:0000269 PubMed:20554061}; Vmax=10.3 mmol/h/mg enzyme {ECO:0000269 PubMed:20554061}; pH dependence: Active from pH 4.5 to 8. {ECO:0000269 PubMed:20554061};
Catalytic Activity: Hydrolyzes glycerol monoesters of long-chain fatty acids.
Function: Converts monoacylglycerides (MAG) to free fatty acids and glycerol. Required for efficient degradation of MAG, short- lived intermediates of glycerolipid metabolism which may also function as lipid signaling molecules. Controls inactivation of the signaling lipid N-palmitoylethanolamine (PEA). {ECO:0000269 PubMed:19529773, ECO:0000269 PubMed:20554061}.
Pathway: Glycerolipid metabolism; triacylglycerol degradation.
Similarity: Belongs to the AB hydrolase superfamily. Monoacylglycerol lipase family. {ECO:0000305}.
Subcellular Location: Cytoplasm. Endoplasmic reticulum. Lipid droplet. Mitochondrion outer membrane. Note=Although the protein was identified in the cytoplasm, several membrane systems and lipid droplets, MGL activity was only measured in membrane fractions and lipid droplets.
BioCyc pathways: monoacylglycerol metabolism; triacylglycerol degradation
Reactome pathways: GPCR downstream signaling; Platelet activation, signaling and aggregation
GO function: acylglycerol lipase activity (IMP)
GO process: triglyceride catabolic process (IEA); triglyceride metabolic process (IMP)
GO component: endoplasmic reticulum (IEA); lipid particle (IDA); membrane (IDA); mitochondrial outer membrane (IEA)
Domains: Alpha/Beta hydrolase fold; Alpha/beta hydrolase fold-1

The entry described above is YJU3, Yju3p (Saccharomyces cerevisiae S288c).